# WNT2B
Type: protein
Organism: Homo sapiens
Identifier: Q93097
Protein name: Protein Wnt-2b

Targets:
- WNT2B up-regulates FZD3 by binding. PMID 15578921
- WNT2B up-regulates LRP5 by binding. PMID 15578921